Adenosylcobalamin biosynthesis in Corynebacterium efficiens (strain DSM 44549 / YS-314 / AJ 12310 / JCM 11189 / NBRC 100395)

Class: Cofactor biosynthesis

Member: Cobyric acid synthase, gene cobQ (CE1900), UniProt Q8FP85
  Function: Catalyzes amidations at positions B, D, E, and G on adenosylcobyrinic A,C-diamide. NH(2) groups are provided by glutamine, and one molecule of ATP is hydrogenolyzed for each amidation.
  Evidence for the pathway: by sequence model

Sub-pathway: adenosylcobalamin from cob(II)yrinate a,c-diamide
Step 7 of 7: Adenosylcobinamide-GDP ribazoletransferase, gene cobS (CE2093), UniProt Q8FNQ1, EC 2.7.8.26
  alpha-ribazole + adenosylcob(III)inamide-GDP = adenosylcob(III)alamin + GMP + H(+) [RHEA:16049]
  alpha-ribazole 5'-phosphate + adenosylcob(III)inamide-GDP = adenosylcob(III)alamin 5'-phosphate + GMP + H(+) [RHEA:23560]
  Cofactors: Mg(2+)
  Location: Cell membrane; Multi-pass membrane protein
  Function: Joins adenosylcobinamide-GDP and alpha-ribazole to generate adenosylcobalamin (Ado-cobalamin). Also synthesizes adenosylcobalamin 5'-phosphate from adenosylcobinamide-GDP and alpha-ribazole 5'-phosphate.
  Evidence for the pathway: by sequence model
